S(6)-acetyldihydrolipoamide (Homo sapiens): relations recorded in Recon X
These relations were computed from reaction records, so a cited paper may support only one of the underlying steps.

S(6)-acetyldihydrolipoamide is produced from lipoamide [PMID 2323578, 2748588, 18032470]; pyruvate [PMID 2323578, 2748588, 18032470].
S(6)-acetyldihydrolipoamide is used to produce acetyl-CoA(4-) [PMID 12108679, 14741190]; dihydrolipoamide [PMID 12108679, 14741190].
S(6)-acetyldihydrolipoamide reacts with coenzyme A(4-) [PMID 12108679, 14741190].